OptFlux repository model AraGEM: Phosphate transporter/Dicarboxylate translocator
Organism: Arabidopsis thaliana
5 reactions and 2 genes.

1. TCM3
   Pyrophosphate_c [cytosol] <=> Pyrophosphate_m [mitochondrion]
   Genes: PHT1;8

2. TCM19
   Orthophosphate_c [cytosol] <=> Orthophosphate_m [mitochondrion]
   Genes: DiT1

3. TCP10
   Orthophosphate_c [cytosol] <=> Orthophosphate_p [plastid]
   Genes: PHT1;8

4. TCP26
   Pyrophosphate_c [cytosol] <=> Pyrophosphate_p [plastid]
   Genes: PHT1;8

5. TCX10
   Pyrophosphate_c [cytosol] <=> Pyrophosphate_x [peroxisome]
   Genes: PHT1;8

Genes: PHT1;8, DiT1